3-phenylpropanoate degradation in Paraburkholderia phymatum (strain DSM 17167 / CIP 108236 / LMG 21445 / STM815) (Burkholderia phymatum)

Class: Aromatic compound metabolism

Member: 2,3-dihydroxyphenylpropionate/2,3-dihydroxicinnamic acid 1,2-dioxygenase, gene mhpB (Bphy_4536), UniProt B2JQV7, EC 1.13.11.16
  3-(2,3-dihydroxyphenyl)propanoate + O2 = (2Z,4E)-2-hydroxy-6-oxonona-2,4-dienedioate + H(+) [RHEA:23840]
  (2E)-3-(2,3-dihydroxyphenyl)prop-2-enoate + O2 = (2Z,4E,7E)-2-hydroxy-6-oxonona-2,4,7-trienedioate + H(+) [RHEA:25054]
  Cofactors: Fe(2+)
  Evidence for the pathway: by sequence model
Member: 2-hydroxy-6-oxononadienedioate/2-hydroxy-6-oxononatrienedioate hydrolase, gene mhpC (Bphy_4541), UniProt B2JQW2, EC 3.7.1.14
  (2Z,4E)-2-hydroxy-6-oxonona-2,4-dienedioate + H2O = (2Z)-2-hydroxypenta-2,4-dienoate + succinate + H(+) [RHEA:34187]
  (2Z,4E,7E)-2-hydroxy-6-oxonona-2,4,7-trienedioate + H2O = (2Z)-2-hydroxypenta-2,4-dienoate + fumarate + H(+) [RHEA:34191]
  Function: Catalyzes the cleavage of the C5-C6 bond of 2-hydroxy-6-oxononadienedioate and 2-hydroxy-6-oxononatrienedioate, a dienol ring fission product of the bacterial meta-cleavage pathway for degradation of phenylpropionic acid.
  Evidence for the pathway: by sequence model
Member: 2-keto-4-pentenoate hydratase, gene mhpD (Bphy_4537), UniProt B2JQV8, EC 4.2.1.80
  (S)-4-hydroxy-2-oxopentanoate = (2Z)-2-hydroxypenta-2,4-dienoate + H2O [RHEA:22580]
  Cofactors: a divalent metal cation
  Evidence for the pathway: by sequence model
